Left side:
- (Z,S)-pyrethrolone: CHEBI:39111; formula C11H14O2, charge 0; SMILES C=C/C=C\CC1=C(C)[C@@H](O)CC1=O
- (1R,3R)-chrysanthemoyl-CoA [(R,R)-chrysanthemoyl-CoA(4−)]: CHEBI:143950; formula C31H46N7O17P3S, charge -4; SMILES CC(C)=C[C@@H]1[C@@H](C(=O)SCCNC(=O)CCNC(=O)[C@H](O)C(C)(C)COP(=O)([O-])OP(=O)([O-])OC[C@H]2O[C@@H](n3cnc4c(N)ncnc43)[C@H](O)[C@@H]2OP(=O)([O-])[O-])C1(C)C
Right side:
- pyrethrin I: CHEBI:27815; formula C21H28O3, charge 0; SMILES C=C/C=C\CC1=C(C)[C@@H](OC(=O)[C@@H]2[C@@H](C=C(C)C)C2(C)C)CC1=O
- CoA [coenzyme A(4−)]: CHEBI:57287; formula C21H32N7O16P3S, charge -4; SMILES CC(C)(COP(=O)([O-])OP(=O)([O-])OC[C@H]1O[C@@H](n2cnc3c(N)ncnc32)[C@H](O)[C@@H]1OP(=O)([O-])[O-])[C@@H](O)C(=O)NCCC(=O)NCCS
Reaction SMILES (left to right): C=C/C=C\CC1=C(C)[C@@H](O)CC1=O.CC(C)=C[C@@H]1[C@@H](C(=O)SCCNC(=O)CCNC(=O)[C@H](O)C(C)(C)COP(=O)([O-])OP(=O)([O-])OC[C@H]2O[C@@H](N3C=NC4=C3N=CN=C4N)[C@H](O)[C@@H]2OP(=O)([O-])[O-])C1(C)C>>C=C/C=C\CC1=C(C)[C@@H](OC(=O)[C@@H]2[C@@H](C=C(C)C)C2(C)C)CC1=O.CC(C)(COP(=O)([O-])OP(=O)([O-])OC[C@H]1O[C@@H](N2C=NC3=C2N=CN=C3N)[C@H](O)[C@@H]1OP(=O)([O-])[O-])[C@@H](O)C(=O)NCCC(=O)NCCS
Status: approved, chemically balanced.

Enzymes curated in Swiss-Prot (1 proteins, 1 organisms):
- Tanacetum cinerariifolium (Dalmatian daisy) (Chrysanthemum cinerariifolium): GLIP, GDSL lipase (H6U1I8; physiological direction left-to-right; experimental; PMID:22385412)

Literature: PMID:22385412

These participants make up RHEA:60744: (Z,S)-pyrethrolone + (1R,3R)-chrysanthemoyl-CoA = pyrethrin I + CoA
Cross-references: MetaCyc RXN-12678
